Two distinct mechanisms of basic leucine zipper containing domain proteins (bZIP) protein actions during plant defense responses
Transcription Factor Functional Protein-Protein Interactions in Plant Defense Responses. Murilo S. Alves, et al. Proteomes. 2014 Mar;2(1):85-106. PMC5302731, F1

Two distinct mechanisms of basic leucine zipper containing domain proteins (bZIP) protein actions during plant defense responses. (A) The attack of a biotrophic pathogen triggers a signaling pathway mediated by salicylic acid resulting in the dissociation of the non-expresser of pathogen-related (PR) (NPR1) protein, which translocates to the nucleus and activates the expression of SA-responsive genes by interaction with the TGACGTCA cis-element-binding protein (TGA) bZIP trans-acting factors. The NPR1 protein is ubiquitinated and targeted for degradation by the 26S proteasome complex; (B) Recognition of elicitors after pathogen attack promotes the dissociation of the BZI1/ANK1 and AtbZIP10/LSD1 complexes, favoring the positive transcriptional regulation of hypersensitive response (HR)- and basal defense-related genes.
